S-adenosyl-L-methionine biosynthesis in Xanthomonas campestris pv. campestris (strain B100)

Class: Amino-acid biosynthesis

Sub-pathway: S-adenosyl-L-methionine from L-methionine
Step 1 of 1: S-adenosylmethionine synthase, gene metK (xcc-b100_3592), UniProt B0RV66, EC 2.5.1.6
  L-methionine + ATP + H2O = S-adenosyl-L-methionine + phosphate + diphosphate [RHEA:21080]
  Cofactors: Mg(2+), K(+)
  Location: Cytoplasm
  Evidence for the pathway: by sequence model
